Drug: Tilapertin (USAN/INN)
KEGG drug D10672

## Properties
- Formula: C20H21F3N2O2
- Exact mass: 378.1555
- Mol weight: 378.39

## Efficacy
- Antipsychotic

## Cross-references
- CAS: 1000690-85-6
- PubChem: 254741633
